A biosynthetic gene cluster
Organism: Staphylococcus epidermidis IVK83 (NCBI taxon 1282)
Biosynthetic class: NRPS, Type I (release by claisen condensation [doi:10.1038/s41564-023-01544-2])
Locus: CP088003.1, positions 1-39830. Evidence linking the locus to the compound: Knock-out studies [doi:10.1038/s41564-023-01544-2]
Annotation: completeness complete, quality high, entry pending.

Genes, in cluster order
- LQF30_11905 (UYO30193.1): amino acid adenylation domain-containing protein. predicted role: biosynthetic; domain order AMP-binding - Condensation_LCL - PCP - Epimerization - Condensation_DCL - AMP-binding - PCP - Condensation_LCL - AMP-binding - PP-binding - Epimerization - Condensation_DCL - AMP-binding - PCP
- LQF30_11910 (UYO30194.1): ACP S-malonyltransferase. predicted role: biosynthetic; domain order PKS_AT
- LQF30_11915 (UYO30195.1): SDR family NAD(P)-dependent oxidoreductase. predicted role: biosynthetic, additional; domain order PKS_KS(Trans-AT-KS) - PKS_DH2 - PKS_KR - PP-binding
- LQF30_11920 (UYO30196.1): SDR family NAD(P)-dependent oxidoreductase. predicted role: biosynthetic; domain order PKS_KS(Trans-AT-KS) - Trans-AT_docking - PKS_DH2 - PKS_KR - PCP
- LQF30_11925 (UYO30197.1): NAD(P)/FAD-dependent oxidoreductase. predicted role: biosynthetic, additional; domains DAO
- LQF30_11930 (UYO30173.1): condensation domain-containing protein. predicted role: biosynthetic; domain order PKS_KS(Trans-AT-KS) - PCP - Condensation_LCL - AMP-binding - PCP - Condensation_LCL
- LQF30_11935 (UYO30174.1): ABC transporter ATP-binding protein/permease. predicted role: transport
- LQF30_11940 (UYO30175.1): ABC transporter ATP-binding protein/permease. predicted role: transport
- LQF30_11945 (UYO30176.1): thioesterase II family protein. predicted role: biosynthetic, additional; domain order Thioesterase
- LQF30_11950 (UYO30177.1): 4'-phosphopantetheinyl transferase superfamily protein. predicted role: biosynthetic, additional; domain order ACPS

References: doi:10.1038/s41564-023-01544-2

This cluster makes epifadin (MIBiG BGC0002955).

Compounds
- epifadin: C51H61N7O12, 963.4378 Da; SMILES C/C(=C\C=C\C=C\C=C\CCCCCCC/C=C/C(=O)C1C(=O)C(NC1=O)CC(=O)O)/NC(=O)[C@@H](CC(=O)N)NC(=O)[C@H](CC(=O)O)NC(=O)[C@@H](CC2=CC=CC=C2)NC(=O)[C@H](CC3=CC=CC=C3)N; bioactivity: Antibiotic (antibacterial); structure evidence: NMR [doi:10.1038/s41564-023-01544-2]; MS/MS [doi:10.1038/s41564-023-01544-2]; database ids pubchem:170453135